Rpl8: innate immunity interactions
Curated in InnateDB. Organism: Mus musculus.

Eed physically associates with Rpl8 (physical association). coimmunoprecipitation, stem cell, embryo, PMID 24457600